Candidate Homo sapiens genes, from OCR of the figure and alias matching: TNF, NGF, FADD, TRAF2, NEB, DIABLO, CASP2, CAD, HRK

Caption: FIGURE6‐Shogaol induces apoptosis through several pathways. Apoptosis pathways were provided by the Database for Annotation, Visualization and Integrated Discovery (DAVID) tool (https://david.ncifcrf.gov/). The black circles above each gene represent the genes whose expression are affected by 6‐shogaol. White box = map, White circle = chemical, compound, DNA or other molecules, +P = phosphorylation, = activation/expression, = indirect link or effect, = inhibition/repression
Paper: 6‐Shogaol induces apoptosis in acute lymphoblastic leukaemia cells by targeting p53 signalling pathway and generation of reactive oxygen species. Somayeh Najafi Dorcheh, et al. J Cell Mol Med. 2021 Jul;25(13):6148-6160. PMC8406487, F4
Pathway figure: 6‐Shogaol induces apoptosis in acute lymphoblastic leukaemia cells by targeting p53 signalling pathway and generation of reactive oxygen species
